The core ABA signaling pathway
Early abscisic acid signal transduction mechanisms: newly discovered components and newly emerging questions. Katharine E. Hubbard, et al. Genes Dev. 2010 Aug 15;24(16):1695-1708. PMC2922499, F1

The core ABA signaling pathway. Recent progress in understanding early ABA signal transduction has led to the construction of a PYR/RCAR–PP2C–SnRK2 signal transduction model. In the absence of ABA, PP2Cs inhibit protein kinase (SnRK2) activity through removal of activating phosphates. ABA is bound by intracellular PYR/PYL dimers, which dissociate to form ABA receptor–PP2C complexes. Complex formation therefore inhibits the activity of the PP2C in an ABA-dependent manner, allowing activation of SnRK2s. Several SnRK2 targets have been identified both at the plasma membrane and in the nucleus, resulting in control of ion channels, secondary messenger production, and gene expression. Red connections on left indicate an inhibitory interaction.
